A human gene variant entry

Variations:
mutations; OmimVar: 603780

Networks:
DNA replication (nt06509)

Diseases:
RAPADILINO syndrome (H00965)
Rothmund-Thomson syndrome (H01734)
Baller-Gerold syndrome (H01993)

Name of this variant: RECQL4 mutation
KEGG variant 9401v1, Homo sapiens
Type: Loss of function
Gene: RECQL4  RecQ like helicase 4

References:
Van Maldergem L et al. Revisiting the craniosynostosis-radial ray hypoplasia association: Baller-Gerold syndrome caused by mutations in the RECQL4 gene. J Med Genet 43:148-52 (2006) doi:10.1136/jmg.2005.031781
Yin J et al. RECQL4, mutated in the Rothmund-Thomson and RAPADILINO syndromes, interacts with ubiquitin ligases UBR1 and UBR2 of the N-end rule pathway. Hum Mol Genet 13:2421-30 (2004) doi:10.1093/hmg/ddh269
